Pathway figure: Signal pathways of calycosin in breast cancer
Paper: Astragalus membranaceus: A Traditional Chinese Medicine with Multifaceted Impacts on Breast Cancer Treatment. Zhong Tang, et al. Biomolecules. 2024 Oct;14(10). PMC11506204, F1
Text mining of the figure suggests these Homo sapiens genes: HOTAIR, IGF2BP1, WDR77, BATF, FOXP3, RAB27B, RASD1, BAX

Caption: Signal pathways of calycosin in breast cancer. Calycosin can suppress EMT by inhibiting the BATF/TGF-β1 pathway. Calycosin targets the ER and downstream pathways to inhibit the proliferation of cancer cells. In addition, calycosin can promote apoptosis by inducing the Bax/BCL-2 pathway. Orange arrows indicate inhibitory effects, while green arrows represent inducing effects
